# IscR regulon

Organism: Pseudomonas fluorescens Pf-5
Source: RegPrecise 3
Regulator type: Transcription factor
Regulation mode: activator (repressor)
Size: 9 genes in 2 operons
Method: comparative genomics reconstruction; positions are relative to the first gene's start codon

Regulated operons:
Operon erpA
  Site: ATAGTTGACCGCTTTTCTGGGAGAA at -81 (score 6.7)
  erpA (PFL_5610): ErpA, essential respiratory protein A / probable iron binding protein from the HesB_IscA_SufA family
Operon iscR-iscS-iscU-iscA-hscB-hscA-fdx-yfhJ
  Site: ATAGTTGACCTGATTACTCGGGTAT at -66 (score 7)
  iscR (PFL_4966): Iron-sulfur cluster regulator IscR
  iscS (PFL_4965): Cysteine desulfurase (EC 2.8.1.7), IscS subfamily
  iscU (PFL_4964): Iron-sulfur cluster assembly scaffold protein IscU
  iscA (PFL_4963): Iron binding protein IscA for iron-sulfur cluster assembly
  hscB (PFL_4962): Chaperone protein HscB
  hscA (PFL_4961): Chaperone protein HscA
  fdx (PFL_4960): ferredoxin, 2Fe-2S type, ISC system
  yfhJ (PFL_4959): putative Fe-S cluster assembly protein

Biological process: Iron-sulfur cluster biogenesis
Effector: Iron-sulfur cluster redox state
Regulator family: Rrf2
Regulator locus tag: PFL_4966
Regulog: IscR - Pseudomonadaceae
